Road to Crohn’s disease
The road to Crohn’s disease. Arthur Kaser, et al. Science. 2017 Sep 8;357(6355):976-977. PMC5997273, F1

Infection with the intestinal pathogen Salmonella enterica serovar Typhimurium blocks conventional secretion of the antimicrobial peptide lysozyme. To overcome this, Paneth cells engage the ER stress response to trigger secretory autophagy.

Possible Homo sapiens genes, matched automatically to the figure's text: MYD88, EIF2A, ATG16L1
